Aluminum-tolerance pathways
Insights into aluminum-tolerance pathways in Stylosanthes as revealed by RNA-Seq analysis. Caode Jiang, et al. Sci Rep. 2018;8:6072. PMC5904178, F5

Putative model illustrating signaling cascades of Al3+- induced exudation of citrate from stylo roots. Al3+ interacts with a receptor on the plasma membrane to initiate a signaling pathway. Al3+ signal is transmitted via heterotrimeric G-proteins, inositol trisphosphate (IP3), diacylglycerol (DAG), Ca2+ and protein kinases (PK), leading to the activation of transcription and anion channels in plasma membrane, and resulting in citrate secretion from stylo roots.

Automatic matches of the figure's words to Homo sapiens gene names (unchecked): PIP
